MNXR131965: phosphogluconate dehydrogenase (NADP(+)-dependent, decarboxylating)

Reaction: CO2 + D-ribulose 5-phosphate + Reduced nicotinamide hypoxanthine dinucleotide phosphate = Nicotinamide hypoxanthine dinucleotide phosphate + 6-phospho-D-gluconate
Not balanced or not checked.
Compounds:
- CO2 (MNXM13; chebi:16526), CO2, charge 0, SMILES O=C=O
- D-ribulose 5-phosphate (MNXM145; chebi:58121), C5H9O8P, charge -2, SMILES O=C(CO)[C@H](O)[C@H](O)COP(=O)([O-])[O-]
- Reduced nicotinamide hypoxanthine dinucleotide phosphate (MNXM168996; sabiorkM:28727), C21H29N6O18P3, charge 0, SMILES N=C(O)C1=CN([C@@H]2O[C@H](COP(=O)(O)OP(=O)(O)OC[C@H]3O[C@@H](N4C=NC5=C4N=CN=C5O)[C@H](OP(=O)(O)O)[C@@H]3O)[C@@H](O)[C@H]2O)C=CC1
- Nicotinamide hypoxanthine dinucleotide phosphate (MNXM163869; sabiorkM:26368)
- 6-phospho-D-gluconate (MNXM734080; chebi:58759), C6H10O10P, charge -3, SMILES O=C([O-])[C@H](O)[C@@H](O)[C@H](O)[C@H](O)COP(=O)([O-])[O-]
EC numbers: 1.1.1.44 (phosphogluconate dehydrogenase (NADP(+)-dependent, decarboxylating))

The same reaction in each source database:
- SABIO-RK 13345: 6-Phospho-D-gluconate + Nicotinamide hypoxanthine dinucleotide phosphate = H+ + CO2 + D-Ribulose 5-phosphate + Reduced nicotinamide hypoxanthine dinucleotide phosphate
